Target: CXCR2
Class: G protein-coupled receptor
Family: Chemokine receptors
Genes: human CXCR2; mouse Cxcr2; rat Cxcr2

Ligands:
- Endogenous: CXCL1 [CXCL1] (agonist, full agonist, selective; pKi 8.4-9.7; human; PMID 1379593, 10188995, 8940121)
- Endogenous: CXCL2 [CXCL2] (agonist, full agonist, selective; pIC50 7.0-9.1; human; PMID 8702798)
- Endogenous: CXCL3 [CXCL3] (agonist, full agonist, selective; pIC50 7.8-9.2; human; PMID 8702798)
- Endogenous: CXCL5 [CXCL5] (agonist, full agonist, selective; pIC50 6.9-9.0; human; PMID 8702798)
- Endogenous: CXCL6 [CXCL6] (agonist, full agonist; pKd 7.0; human; PMID 9692902)
- Endogenous: CXCL7 [PPBP] (agonist, full agonist, selective; pIC50 6.3-9.3; human; PMID 8702798)
- Endogenous: CXCL8 [CXCL8] (agonist, full agonist; pKi 8.8-9.5; human; PMID 1379593, 10188995, 15946947, 8940121, 15282370)
- CXCL1 [Cxcl1] (agonist, full agonist; pKi 8.8; mouse; PMID 7961909)
- CXCL1 [Cxcl1] (agonist, full agonist; pKi 7.2; mouse; PMID 7961909)
- CXCL1 [CXCL1] (agonist, full agonist; pKi 8.1; mouse; PMID 7961909)
- CXCL8 [CXCL8] (agonist, full agonist; pKi 6.4; mouse; PMID 7961909)
- HIV-1 matrix protein p17 (agonist; pKd 6.9; human; PMID 22262769)
- [125I]CXCL1 (human) (agonist, full agonist; human)
- [125I]CXCL5 (human) (agonist, full agonist; human)
- [125I]CXCL7 (human) (agonist, full agonist; human)
- [125I]CXCL8 (human) (agonist, full agonist; pKd 9.0-9.4; human; PMID 10188995, 12626541)
- [125I]KC-Tyr (agonist, full agonist; pKd 8.4; mouse; PMID 7961909)
- vCXCL1 (agonist; pIC50 8.2; human; PMID 20044480)
- reparixin (allosteric modulator, negative; pIC50 6.4; human; PMID 15282370)
- AZD5069 (antagonist, selective; pIC50 9.1; human; PMID 25736418)
- NSC 157449 (antagonist; pIC50 6.3; human; PMID 9553055)
- SB 225002 (antagonist, selective; pIC50 7.7; human; PMID 9553055)
- SX-517 (antagonist, selective; pIC50 7.2; human; PMID 25254640)
- danirixin (antagonist, selective; pIC50 7.9; human; PMID 26092545)
- elubirixin (antagonist, selective; pIC50 7.7; human; PMID 24218476)
- navarixin (antagonist, selective; pIC50 10.3; human; PMID 24218476, 17181143)
- Mz438 (pKd 8.4; PMID 37463496)